Molecular mechanisms for the causal interaction between MIG, IL10, B-NGF, IFN-G, and MZL: MIG/CXCL9 may promote MZL progression by upregulating Beta-catenin, while IL-10 likely facilitates tumor immune evasion, contributing to MZL development
Exploring causal relationship between 41 inflammatory cytokines and marginal zone lymphoma: A bidirectional Mendelian randomization study. Xinhang Hu, et al. Open Med (Wars). 2025;20(1). PMC12032980, F6

Molecular mechanisms for the causal interaction between MIG, IL10, B-NGF, IFN-G, and MZL: MIG/CXCL9 may promote MZL progression by upregulating β-catenin, while IL-10 likely facilitates tumor immune evasion, contributing to MZL development. The molecular mechanism through which B-NGF inhibits MZL progression remains unclear. MZL may reduce IFN-γ levels, potentially suppressing tumor cell apoptosis by inhibiting the JAK-STAT1-caspase signaling pathway. This reduction could enhance the activity of immunosuppressive M2-like TAMs and weaken the synergistic effect of TNF. Furthermore, through the p16INK4a-Rb pathway, it may inhibit tumor cell senescence and dormancy, leading to immune suppression and evasion, thereby promoting MZL progression

Automatic matches of the figure's words to Homo sapiens gene names (unchecked): CXCL9, IL10, NGF, IFNG, IFNGR1, JAK1, JAK2, JAK3, TYK2, STAT1, CASP1, CASP2, CASP4, CASP5, CASP6, CASP8, CASP9, CASP10, CASP12, CASP14, CASP3, CASP7, CDKN2A
